A KEGG ortholog group

Pathways
  MAPK signaling pathway (map04010)
  Ras signaling pathway (map04014)
  Rap1 signaling pathway (map04015)
  Calcium signaling pathway (map04020)
  Cytokine-cytokine receptor interaction (map04060)
  PI3K-Akt signaling pathway (map04151)
  Apoptosis (map04210)
  Neurotrophin signaling pathway (map04722)
  Inflammatory mediator regulation of TRP channels (map04750)

Diseases
  Hereditary sensory and autonomic neuropathy (H00265)

Functional classification
  KEGG Orthology (KO) > Brite Hierarchies > Protein families: genetic information processing > Chaperones and folding catalysts
  KEGG Orthology (KO) > Brite Hierarchies > Protein families: signaling and cellular processes > Cytokines and neuropeptides
  Chaperones and folding catalysts > Intramolecular chaperones > Others
  Cytokines and neuropeptides > Cytokines > Growth factors (RTK binding)

Name of this ortholog: nerve growth factor, beta
KEGG ortholog K02582
Symbol: NGFB

Genes in model organisms
  Homo sapiens (human): NGF
  Mus musculus (house mouse): Ngf
  Rattus norvegicus (rat): Ngf
  Danio rerio (zebrafish): ngfa, ngfb

References
  Reichardt LF. Neurotrophin-regulated signalling pathways. Philos Trans R Soc Lond B Biol Sci 361:1545-64 (2006) doi:10.1098/rstb.2006.1894
  Selby MJ et al. Mouse nerve growth factor gene: structure and expression. Mol Cell Biol 7:3057-64 (1987) PMID:3670305
